Published model iMO1056: Exchange and demand reactions
Organism: Pseudomonas aeruginosa PAO1
217 reactions.

Boundary reactions, cytosol, closed by default: meso-2,6-Diaminoheptanedioate; 3-Phospho-D-glycerate; 4-Methyl-5-(2-hydroxyethyl)-thiazole; Acetoacetyl-CoA; Acetyl-CoA; ADP; 2-Oxoglutarate; L-Alanine; AMP; L-Arginine; L-Asparagine; L-Aspartate; ATP; Cardiolipin; CMP; CO2; Coenzyme A; CTP; L-Cysteine; dAMP; dATP; dCMP; dCTP; dGMP; dGTP; Dihydroxyacetone phosphate; dTMP; dTTP; D-Erythrose 4-phosphate; D-Fructose 6-phosphate; octadecanoate (n-C18:0); hexadecanoate (n-C16:0); Glyceraldehyde 3-phosphate; D-Glucose 6-phosphate; Glycolaldehyde; D-Glucose; L-Glutamine; L-Glutamate; Glycine; Glycerol; Glycogen C6H10O5; GMP; GTP; H2O; H+; Heme O; L-Histidine; L-Isoleucine; L-Lactate; L-Leucine; L-Lysine; Malonyl-CoA; L-Methionine; Nicotinamide adenine dinucleotide; Nicotinamide adenine dinucleotide phosphate; Nicotinamide adenine dinucleotide phosphate - reduced; Ammonium; O2; Oxaloacetate; Phosphoenolpyruvate; L-Phenylalanine; Phosphate; Diphosphate; L-Proline; Pyruvate; alpha-D-Ribose 5-phosphate; L-Serine; Siroheme; Sulfate; L-Threonine; L-Tryptophan; tetradecanoate (C14:0); L-Tyrosine; UDP-N-acetyl-D-glucosamine; UDP-N-acetylmuramate; UDPglucose; UMP; Urea; UTP; L-Valine; 5-Methyltetrahydrofolate; cardiolipin; FAD; Pseudomonas aeruginosa LPS core + KDO2-lipidA; phosphatidylethanolamine; Peptidoglycan subunit of Escherichia coli; phosphatidylglycerol; Protoheme; phosphatidylserine; Putrescine; Spermidine; Succinyl-CoA; Acetylated Alginate; L-rhamnosyl-Lrhamnosyl-3-hydroxydecanoyl-3-hydroxydecanoate; pyocyanin.

Boundary reactions, cytosol, leaves the system: Undecaprenyl diphosphate.

Boundary reactions, extracellular, leaves the system: 2-Dehydro-D-gluconate; 4-Aminobutanoate; 4-Hydroxybenzoate; 5-Methylthioadenosine; Pseudomonas aeruginosa A-band lipopolysaccharide; Aerobactin; Acetate; Acetaldehyde; Adenine; Agmatine; 2-Oxoglutarate; beta-Alanine; D-Alanine; L-Alanine; Acetylated Alginate; Allantoin; L-Arginine; L-Ascorbate; L-Asparagine; L-Aspartate; (R,R)-2,3-Butanediol; butanesulfonate; cellobiose; Choline; Citrate; L-Carnitine; Cytosine; L-Cysteine; L-Cystine; 5'-Deoxyadenosine; ethanesulfonate; Ethanol; Fe-enterobactin; Ferrichrome; N-Formyl-L-methionine; D-Fructose; Fumarate; D-Glucono-1,5-lactone; gamma-butyrobetaine; Glycolaldehyde; D-Gluconate; L-Glutamine; D-Glutamate; L-Glutamate; Glutarate; Glycine; Glycine betaine; Glycerol; sn-Glycerol 3-phosphate; Guanine; hexadecanoate (n-C16:0); hexanesulfonate; L-Histidine; Hypoxanthine; L-Isoleucine; L-Lactate; L-Leucine; L-Lysine; D-Malate; L-Malate; Malonate; D-Mannose; D-Methionine; L-Methionine; D-Mannitol; Molybdate; Methanesulfonate; cis,cis-muconate; Myristoyl-ACP (n-C14:0ACP); Myristate; Fatty acid (n-C14:0) fa2; Ni2+; Nitrite; Nitrate; octadecanoate (n-C18:0); 2-oxohexanedioic acid; L-Ornithine; Orotate; Palmitoyl-ACP (n-C16:0ACP); peptide; L-Phenylalanine; Phosphonate; 2-heptyl-3-hydroxy-4-quinolone; L-Proline; proline betaine; Putrescine; Pyruvate; D-Ribose; D-Serine; L-Serine; Spermidine; Succinate; Taurine; Thiamin; L-Threonine; Trehalose; L-Tryptophan; L-Tyrosine; Uracil; Urea; L-Valine; Xanthine; D-Xylose.

Boundary reactions, extracellular, both ways: Cadmium; CO2; Co2+; Cu2+; Fe2+; Fe3+; D-Glucose; H+; H2O; K+; Mg; Mn2+; N2; Sodium; Ammonium; O2; Phosphate; Sulfate; Zinc.